Organism: Arabidopsis thaliana
Source: PlantGSEA

Genes (15):
- KCS8 (3-ketoacyl-CoA synthase 8)
- KCS10 (3-ketoacyl-CoA synthase 10)
- KCS14 (3-ketoacyl-CoA synthase 14)
- KCS6 (3-ketoacyl-CoA synthase 6)
- KCS18 (3-ketoacyl-CoA synthase 18)
- KCS17 (3-ketoacyl-CoA synthase 17)
- KCS20 (3-ketoacyl-CoA synthase 20)
- KCS11 (3-ketoacyl-CoA synthase 11)
- KCS9 (3-ketoacyl-CoA synthase 9)
- KCS16 (3-ketoacyl-CoA synthase 16)
- KCS5 (3-ketoacyl-CoA synthase 5)
- KCS13 (3-ketoacyl-CoA synthase 13)
- KCS15 (3-ketoacyl-CoA synthase 15)
- KCS4 (3-ketoacyl-CoA synthase 4)
- KCS2 (3-ketoacyl-CoA synthase 2)

Gene set: MISCELLANEOUS_MEMBRANE_PROTEIN_FAMILIES_STRONG_SIMILARITY_TO_BETA-KETO-COA_SYNTHASE_FAMILY
Miscellaneous Membrane Protein Families ,Strong similarity to beta-keto-Coa synthase family
Collection: other
